Tetramethylated-mycocerosyl-MAS (cpd36378) in ModelSEED biochemistry

formula C39H73N3O9PR3S, charge 0; SMILES *CCCCCCCCCCCCC[C@@H](C)C[C@@H](C)C[C@@H](C)C[C@@H](C)C(=O)SCCNC(=O)CCNC(=O)[C@H](O)C(C)(C)COP(=O)([O-])OC[C@H]([NH2+]*)C(*)=O

Synonyms: a tetramethylated mycocerosyl-[mycocerosic acid synthase]

MetaCyc Tetramethylated-mycocerosyl-MAS

Formed in:
- 8 NADPH + 12 H+ + 4 D-methylmalonyl-CoA + Long-Chain-Acyl-ACPs <=> 4 H2O + 8 NADP + 4 CoA + 4 CO2 + Tetramethylated-mycocerosyl-MAS (rxn41034, EC 2.3.1.111)
Consumed in:
- Phthiodiolones + 2 Tetramethylated-mycocerosyl-MAS <=> 2 ACP + CPD-18651 (rxn45683)